Organism: Lactobacillus gasseri (strain ATCC 33323 / DSM 20243 / BCRC 14619 / CIP 102991 / JCM 1131 / KCTC 3163 / NCIMB 11718 / NCTC 13722 / AM63)

Member: tRNA (guanine-N(7)-)-methyltransferase, gene trmB (LGAS_1441), UniProt Q041S2, EC 2.1.1.33
  guanosine(46) in tRNA + S-adenosyl-L-methionine = N(7)-methylguanosine(46) in tRNA + S-adenosyl-L-homocysteine [RHEA:42708]
  Evidence for the pathway: by sequence model

Pathway: N(7)-methylguanine-tRNA biosynthesis (trna modification) in Lactobacillus gasseri (strain ATCC 33323 / DSM 20243 / BCRC 14619 / CIP 102991 / JCM 1131 / KCTC 3163 / NCIMB 11718 / NCTC 13722 / AM63).
